Speciation of [(dmpe)2FeH2] 3 into multiple structures dependent on the reaction conditions, with potential thermal activation in addition to the light-dependent and light-independent pathways
PMC12571196
